Reaction: dIDP (MNXM2174) [side 1] = dIDP (MNXM2174) [side 2]
Mass and charge balanced. Transport between compartments.
Compounds:
- dIDP (MNXM2174; chebi:62286), C10H11N4O10P2, charge -3, SMILES O=C1NC=NC2=C1N=CN2[C@H]1C[C@H](O)[C@@H](COP(=O)([O-])OP(=O)([O-])[O-])O1

The same reaction in each source database:
- BiGG: DIDP; 2'-deoxyinosine-5'-diphosphate(3-) [nucleus] = DIDP; 2'-deoxyinosine-5'-diphosphate(3-) [cytosol]
- VMH: dIDP [cytosol] => dIDP [nucleus]

Names: DIDP nuclear transport

Source identifiers: BiGG DIDPtn, VMH DIDPtn
MetaNetX MNXR97458
